SIRT4 (sirtuin 4)
Signalling relations curated in SPIKE. Organism: Homo sapiens.

Member of: Sirtuins (family)
Interacts with: SLC25A5 (IP) [PMID 17715127]; PCBP3 (IP) [PMID 16713569]